GATA3 (Homo sapiens): relations recorded in Comparative Toxicogenomics Database
Pathway Commons computed the links between genes from records about chemicals. Many just mean that two genes share a chemical or a treatment in the cited papers.

GATA3 changes the state of CXCL8 [PMID 29966605].
GATA3 controls expression of CDH1 [PMID 37269932]; CXCL8 [PMID 29966605]; FOXA1 [PMID 37269932]; OPRM1 [PMID 16434616].
GATA3 has its expression controlled by IL4 [PMID 16434616]; NOG [PMID 27188386]; STAT5A [PMID 16434616]; STAT6 [PMID 8602263, 9736340, 16319112, 16434616, 21521737, 23920117]; TGFB1 [PMID 27783946].
GATA3 has its state changed by ABCC1 [PMID 12018890, 19080345, 23052202]; AQP9 [PMID 15336539, 16968895, 19080345, 19100828, 23563754, 25953102]; CSF3 [PMID 19080345, 22940758]; SLC2A1 [PMID 17064664, 19080345].
GATA3 is affected by 17beta-estradiol [PMID 32387340]; 2,3,7,8-tetrachlorodibenzodioxine [PMID 27783946, 32109520]; 4-(N-nitrosomethylamino)-1-(3-pyridyl)butan-1-one [PMID 16582591, 16835749]; 4-hydroxynon-2-enal [PMID 12419474, 19191707]; 5-aza-2'-deoxycytidine [PMID 17891453]; 5-chloro-7-iodoquinolin-8-ol [PMID 29966605]; 6-propyl-2-thiouracil [PMID 36942326]; Arsenic Trioxide [PMID 19080345]; Delta(9)-tetrahydrocannabinol [PMID 14741435, 16434616, 17041005]; Licochalcone B [PMID 33647349]; Mecamylamine [PMID 16835749]; N'-Nitrosonornicotine [PMID 16582591, 16835749]; N(alpha)-methyl-L-tryptophan [PMID 31054353]; aflatoxin B1 [PMID 27153756, 30157460]; all-trans-retinoic acid [PMID 17118196, 17138961, 21934132]; arsenite(3-) [PMID 23974009]; belinostat [PMID 26272509, 27188386]; benzo[a]pyrene [PMID 27901495]; benzo[a]pyrene diol epoxide I [PMID 17944540]; bisphenol A [PMID 25181051, 26363213, 31536135, 32387340]; calcitriol [PMID 26485663]; carbamazepine [PMID 25979313]; cisplatin [PMID 27392435]; coumestrol [PMID 19167446]; disodium selenite [PMID 18175754].
GATA3 is affected by dorsomorphin [PMID 27188386]; entinostat [PMID 26272509, 27188386]; fragrance [PMID 24768652]; hexachlorocyclohexane [PMID 24356939]; hydrogen peroxide [PMID 20044591]; irinotecan [PMID 15956246]; isotretinoin [PMID 18769122]; mercury dibromide [PMID 26272509, 27188386]; methotrexate [PMID 17400583]; methylisothiazolinone [PMID 31629900]; methylmercury chloride [PMID 23179753, 28001369]; monocrotaline [PMID 36942326]; nickel atom [PMID 23195993, 24768652]; ozone [PMID 23033980]; p-chloromercuribenzoic acid [PMID 26272509, 27188386]; panobinostat [PMID 26272509, 27188386]; phenylmercury acetate [PMID 26272509, 27188386]; ribonucleotide; rofecoxib [PMID 17070997]; sodium arsenite [PMID 12634122, 25493608, 28589171, 29361514, 36209798, 37269932]; trichostatin A [PMID 17891453, 24935251, 26272509, 27188386]; triclosan [PMID 30510588]; troglitazone [PMID 32822399]; valproic acid [PMID 23179753, 24383497, 24935251, 26272509, 27188386, 28001369 and 1 more]; vorinostat [PMID 18769122, 26272509, 27188386].
GATA3 is in a complex with CXCL8; IL13; KPNA2.